TG 003
Homo sapiens, Comparative Toxicogenomics Database, MeSH C487497

Interactions in context:
- TG 003 inhibits the reaction [lipopolysaccharide, Escherichia coli O111 B4 results in increased secretion of IL1B protein] (PMID 21430222)
